Curated chemical-gene interactions, Comparative Toxicogenomics Database
Organism: Oryctolagus cuniculus

The compound results in decreased activity of protein:
- GSTM1 (PMID 7733673)

Interactions in context:
- the compound inhibits the reaction [GSTM1 protein affects the metabolism of Dinitrochlorobenzene] (PMID 7733673)

Compound: Hemin (MeSH D006427)
